EC 3.1.21.9: T4 deoxyribonuclease IV

Other names: T4 endonuclease IV
Class: Hydrolases (EC 3.-.-.-) > Acting on ester bonds (EC 3.1.-.-) > Endodeoxyribonucleases producing 5'-phosphomonoesters (EC 3.1.21.-)
Reaction catalysed:
- Endonucleolytic cleavage of the 5' phosphodiester bond of deoxycytidine in single-stranded DNA
Comments:
- This phage T4 enzyme is involved in degradation of host DNA.
- The enzyme does not cleave double-stranded DNA or native T4 DNA, which contains 5-hydroxymethylcytosine instead of cytosine.

Swiss-Prot proteins (1 in 1 organisms):
- Enterobacteria phage T4 (Bacteriophage T4): denB (P39250)
